# SCF(COI1) ubiquitin ligase complex, variant CUL1-RBX1A-ASK19
Organism: Arabidopsis thaliana
Complex Portal accession: CPX-1446
Also called: Cullin-RING Ligase 1 complex; Cullin-RING ubiquitin Ligase 1 complex; Cullin-Really Interesting New Gene E3 Ligase 1; Cullin-RING E3 ubiquitin ligase 1; CRL1 complex; SCF-COI1 ubiquitin-ligase complex
Assembly: Heterotetramer

SCF(COI1) is a member of the SCF (Skp1-Cullin-F-box) E3 ubiquitin ligase family, which catalyse the last step of ubiquitination cascade, promoting transfer of ubiquitin from an E2 enzyme to form a covalent bond with a substrate lysine. It perceives jasmonate signal and degrades Jasmonate ZIM Domain (JAZ) proteins, which repress the transcription factor MYC2 (Q39204) that binds to cis-acting elements of jasmonate response genes.

Properties: CUL1 is rigid and elongated and functions as a scaffold in the complex. ASK19 binds to the N-terminal Cullin repeat region 1 of CUL1 (CR1) and acts as an adapter recruiting the F-box protein COI1 which binds jasmonate and the substrate JAZ proteins. RBX1A binds to the C-terminal cullin-homology domain of CUL1 (CH) and recruits the E2 enzyme. N-terminal tri-helical F-box motif of COI1 binds to ASK19 via its C-terminal horseshoe-shaped solenoid domain formed by 18 tandem leucine-rich repeats (LRR). The top surface of the COI1 LRR domain has three long intra-repeat loops (loop-2, loop-12 and loop-14) that are involved in hormone and polypeptide substrate binding. The short Glu200-Val220 sequence of JAZ family protein TIFY10A (Q9LMA8) functions as the JAZ1 degron. Inositol pentakisphosphate functions as a cofactor of COI1 and potentiates jasmonate perception by the complex.

Gene Ontology: jasmonic acid mediated signaling pathway (GO:0009867); response to jasmonic acid (GO:0009753); SCF ubiquitin ligase complex (GO:0019005)

Components:
jasmonates (CHEBI:24937), 1 copy
zinc(2+) (CHEBI:29105), 3 copies
COI1 (Coronatine-insensitive protein 1, UniProt O04197), 1 copy
ASK19 (SKP1-like protein 19, UniProt O81058), 1 copy
RBX1A (RING-box protein 1a, UniProt Q940X7), 1 copy
CUL1 (Cullin-1, UniProt Q94AH6), 1 copy

EC: 2.3.2.27
Evidence: biological system reconstruction evidence based on inference from background scientific knowledge used in manual assertion (ECO:0005547)
References: PMID 20927106, PMID 21554755